Cdk5r1: innate immunity interactions
Curated in InnateDB. Organism: Mus musculus.

Neurod2 interacts with Cdk5r1 (physical association; Cdk5r1 dna). chromatin immunoprecipitation assay, embryonic brain, PMID 26341353